EC 2.3.1.241, Kdo2-lipid IVA lauroyltransferase (SABIO-RK enzyme)
Class: Transferases > Acyltransferases > Acyltransferases

Reactions measured:
- Holo-[acyl-carrier protein] + Lauroyl-KDO2-lipid IV(A) <-> Dodecanoyl-[acyl-carrier protein] + Di[3-deoxy-D-manno-octulosonyl]-lipid IV(A)